Pathway: steroid biosynthesis
Organism: Rattus norvegicus (Rat)

Class: Lipid metabolism

Member: 3 beta-hydroxysteroid dehydrogenase/Delta 5-->4-isomerase type 2, gene Hsd3b, UniProt P22072, EC 1.1.1.145, 5.3.3.1
  a 3beta-hydroxy-Delta(5)-steroid + NAD(+) = a 3-oxo-Delta(5)-steroid + NADH + H(+) [RHEA:24076]
  a 3-oxo-Delta(5)-steroid = a 3-oxo-Delta(4)-steroid [RHEA:14709]
  Location: Endoplasmic reticulum membrane; Single-pass membrane protein. Mitochondrion membrane; Single-pass membrane protein
  Function: 3-beta-HSD is a bifunctional enzyme, that catalyzes the oxidative conversion of Delta(5)-ene-3-beta-hydroxy steroid, and the oxidative conversion of ketosteroids. The 3-beta-HSD enzymatic system plays a crucial role in the biosynthesis of all classes of hormonal steroids.
Member: 3 beta-hydroxysteroid dehydrogenase/Delta 5-->4-isomerase type 4, gene Hsd3b6, UniProt Q62878, EC 1.1.1.145, 5.3.3.1
  a 3beta-hydroxy-Delta(5)-steroid + NAD(+) = a 3-oxo-Delta(5)-steroid + NADH + H(+) [RHEA:24076]
  a 3-oxo-Delta(5)-steroid = a 3-oxo-Delta(4)-steroid [RHEA:14709]
  Location: Endoplasmic reticulum membrane; Single-pass membrane protein. Mitochondrion membrane; Single-pass membrane protein
Member: 3 beta-hydroxysteroid dehydrogenase type 7, gene Hsd3b7, UniProt O35048, EC 1.1.1.-, 1.1.1.181
  7alpha-hydroxycholesterol + NAD(+) => 7alpha-hydroxycholest-4-en-3-one + NADH + H(+) [RHEA:11896]
  7alpha,25-dihydroxycholesterol + NAD(+) => 7alpha,25-dihydroxy-4-cholesten-3-one + NADH + H(+) [RHEA:47156]
  (25R)-cholest-5-en-3beta,7alpha,26-triol + NAD(+) => (25R)-7alpha,26-dihydroxycholest-4-en-3-one + NADH + H(+) [RHEA:47180]
  (24S)-7alpha-dihydroxycholesterol + NAD(+) => (24S)-7alpha,24-dihydroxycholest-4-en-3-one + NADH + H(+) [RHEA:47200]
  Location: Endoplasmic reticulum membrane; Multi-pass membrane protein
  Function: The 3-beta-HSD enzymatic system plays a crucial role in the biosynthesis of all classes of hormonal steroids. HSD VII is active against four 7-alpha-hydroxylated sterols. Does not metabolize several different C(19/21) steroids as substrates. Involved in bile acid synthesis. Plays a key role in cell positioning and movement in lymphoid tissues by mediating degradation of 7-alpha,25-dihydroxycholesterol (7-alpha,25-OHC): 7-alpha,25-OHC acts as a ligand for the G protein-coupled receptor GPR183/EBI2, a chemotactic receptor for a number of lymphoid cells.
  Evidence for the pathway: by similarity
